Regulog: Bamb_5788 - Burkholderia
Species: Burkholderia
Database: RegPrecise 3
Regulator family: GntR/MocR
Regulator type: Transcription factor
Genomes: Burkholderia cepacia AMMD (1 genes); Burkholderia sp. 383 (2 genes); Burkholderia glumae BGR1 (3 genes)
Most common sites: GTATGGACCAGT-(12)-TCTTGGCACTTA-(3)-GATAGGACATGA, TCATGTCCCAGT-(12)-TTTTGGACCTTC-(2)-GATACGCCATCC, CCATGTCCTGGT-(12)-ATTTGGACCTTA-(1)-GGCGGGCCATCG, CGATGTCCTAGC-(12)-TTCTGGCTCTGT-(2)-GCCGTGACGTGG

Regulated gene orthologs, most conserved first:
- PF01370 (NAD-dependent epimerase/dehydratase): 2 of 3 genomes (Bamb_5787, bglu_1g30110)
- PF00583 (GCN5-related N-acetyltransferase): 2 of 3 genomes (Bcep18194_B3075, bglu_2g19120)
- PF02525 (FMN-dependent NADH-azoreductase): 2 of 3 genomes (Bcep18194_B3076, bglu_2g19110)
